2-Hydroxy-3-carboxy-6-oxo-7-methylocta-2,4-dienoate (cpd03988) in ModelSEED biochemistry

formula C10H10O6, charge -2, mass 226.0; SMILES CC(C)C(=O)/C=C\C(C(=O)[O-])=C(\O)C(=O)[O-]; InChIKey QIADQBIXDULDTJ-XYMCEGRYSA-L

Synonyms: (2Z)-2-hydroxy-3-[(1Z)-4-methyl-3-oxopent-1-en-1-yl]but-2-enedioate; 3-carboxy-2-hydroxy-7-methyl-6-oxo-(2Z,4Z)-octadienoate

KEGG C06581; MetaCyc CPD-1007; ChEBI 28977

Formed in:
- O2 + 2,3-Dihydroxy-p-cumate => H+ + 2-Hydroxy-3-carboxy-6-oxo-7-methylocta-2,4-dienoate (rxn03562, EC 1.13.11.-)
Consumed in:
- H+ + 2-Hydroxy-3-carboxy-6-oxo-7-methylocta-2,4-dienoate => CO2 + 2-Hydroxy-6-oxo-7-methylocta-2,4-dienoate (rxn03678, EC 4.1.1.-)
- H+ + 2-Hydroxy-3-carboxy-6-oxo-7-methylocta-2,4-dienoate => CO2 + 7-Methyl-2-hydroxy-6-oxoocta-2,4-dienoate (rxn51562)